# yqjA-mzrA

Organism: Escherichia coli K-12 MG1655
Source: RegulonDB 14.5
Location: 3247773-3248822, forward strand
Promoter sequences: the transcription start is the capital letter

Genes in order:
1. yqjA (b3095): DedA family protein YqjA
2. mzrA (b3096): modulator protein MzrA

Transcription units:
- yqjA, mzrA, from promoter yqjAp1 (sigma70), start -225 from yqjA, sequence taaagtgtcagcctgtgtaaatcctctcgccaccctcccctgcattcagcaaaatcagacTccacggacatgtaattttga; activated by CpxR-phosphorylated. Weak evidence.
- yqjA, mzrA, from promoter yqjAp2 (sigma24), start -130 from yqjA, sequence gacctttgttacaattagattcaatttgaatttatgtttttgaatgctttcttatctcacGatttaacagggaatagttca. Weak evidence.
